Organism: Homo sapiens
Category: Metabolite Pathway / Drug Action

Compounds and other labels in the diagram
Astemizole

Pathway: Astemizole Drug Metabolism Action Pathway (SMP0143083, PW144751)